MNXR132185: cyclomaltodextrin glucanotransferase

Reaction: Oligosaccharide + methanol = beta-cyclodextrin + methyl alpha-D-glucopyranoside
Not balanced or not checked.
Compounds:
- Oligosaccharide (MNXM727740; sabiorkM:5323), C12H20O11*2, charge 0, SMILES [*]OC1OC(CO)C(OC2OC(CO)C(O[*])C(O)C2O)C(O)C1O
- methanol (MNXM729799; chebi:17790), CH4O, charge 0, SMILES [H]OC([H])([H])[H]
- beta-cyclodextrin (MNXM729519; chebi:495055), C42H70O35, charge 0, SMILES OC[C@H]1O[C@@H]2O[C@H]3[C@H](O)[C@@H](O)[C@@H](O[C@H]4[C@H](O)[C@@H](O)[C@@H](O[C@H]5[C@H](O)[C@@H](O)[C@@H](O[C@H]6[C@H](O)[C@@H](O)[C@@H](O[C@H]7[C@H](O)[C@@H](O)[C@@H](O[C@H]8[C@H](O)[C@@H](O)[C@@H](O[C@H]1[C@H](O)[C@H]2O)O[C@@H]8CO)O[C@@H]7CO)O[C@@H]6CO)O[C@@H]5CO)O[C@@H]4CO)O[C@@H]3CO
- methyl alpha-D-glucopyranoside (MNXM730507; chebi:320061), C7H14O6, charge 0, SMILES CO[C@H]1O[C@H](CO)[C@@H](O)[C@H](O)[C@H]1O
EC numbers: 2.4.1.19 (cyclomaltodextrin glucanotransferase)

The same reaction in each source database:
- SABIO-RK 13627: alpha-Methyl-D-glucopyranoside + beta-Cyclodextrin = Methanol + Maltodextrin
